# Homochlorcyclizine
KEGG drug group DG01328

[Class]
- Anti-allergic agent
- DG01557  Histamine receptor antagonist
- DG01482  Histamine receptor H1 antagonist

[Members]
- D08041  Homochlorcyclizine (INN)
- D01460  Homochlorcyclizine hydrochloride (JP19)
